Organism: Aromatoleum aromaticum (strain DSM 19018 / LMG 30748 / EbN1) (Azoarcus sp. (strain EbN1))

Member: Elongation factor P, gene efp (AZOSEA16740), UniProt Q5P4G4
  Location: Cytoplasm
  Function: Involved in peptide bond synthesis. Stimulates efficient translation and peptide-bond synthesis on native or reconstituted 70S ribosomes in vitro. Probably functions indirectly by altering the affinity of the ribosome for aminoacyl-tRNA, thus increasing their reactivity as acceptors for peptidyl transferase.
  Evidence for the pathway: by sequence model

Pathway: polypeptide chain elongation (protein biosynthesis) in Aromatoleum aromaticum (strain DSM 19018 / LMG 30748 / EbN1) (Azoarcus sp. (strain EbN1)).
